MNXR187943: reaction in the MetaNetX namespace

Reaction: 2 ACP (MNXM740696) + pseudomonate B (MNXM819109) = a 9-hydroxynonanoyl-[acp] (MNXM743775) + a (2E)-3-methyl-4-[(2S,3R,4S,5R)-3,4,5-trihydroxy-5-({3-[(2S,3S)-3-hydroxybutan-2-yl]oxiran-2-yl}methyl)oxan-2-yl]but-2-enoyl-[acp] (MNXM743944) + H2O (WATER)
Not balanced or not checked.
Compounds:
- ACP (MNXM740696; seedM:cpd11493)
- pseudomonate B (MNXM819109; metacycM:CPD-21448), C26H43O10, charge -1, SMILES C/C(=C\C(=O)OCCCCCCCCC(=O)[O-])C[C@@H]1OC[C@](O)(CC2OC2[C@@H](C)[C@H](C)O)[C@@H](O)[C@H]1O
- a 9-hydroxynonanoyl-[acp] (MNXM743775; metacycM:9-Hydroxynonanoyl-ACP), C23H41N3O10PS*2, charge -1, SMILES [*]N[C@@H](COP(=O)([O-])OCC(C)(C)[C@@H](O)C(=O)NCCC(=O)NCCSC(=O)CCCCCCCCO)C([*])=O
- a (2E)-3-methyl-4-[(2S,3R,4S,5R)-3,4,5-trihydroxy-5-({3-[(2S,3S)-3-hydroxybutan-2-yl]oxiran-2-yl}methyl)oxan-2-yl]but-2-enoyl-[acp] (MNXM743944; metacycM:MupW-Product), C31H51N3O15PS*2, charge -1, SMILES [*]N[C@@H](COP(=O)([O-])OCC(C)(C)[C@@H](O)C(=O)NCCC(=O)NCCSC(=O)/C=C(\C)C[C@@H]1OC[C@](O)(CC2OC2[C@@H](C)[C@H](C)O)[C@@H](O)[C@H]1O)C([*])=O
- H2O (WATER; mnx:WATER), H2O, charge 0, SMILES [H]O[H]

The same reaction in each source database:
- ModelSEED rxn48344: H2O + MupW-Product + 9-Hydroxynonanoyl-ACP = H+ + 2 ACP + pseudomonate B
